CTP biosynthesis via de novo pathway in Streptomyces coelicolor (strain ATCC BAA-471 / A3(2) / M145)

Class: Pyrimidine metabolism

Sub-pathway: UDP from UMP (UMPK route)
Step 1 of 1: Uridylate kinase, gene pyrH (SCO5626), UniProt O69913, EC 2.7.4.22
  UMP + ATP = UDP + ADP [RHEA:24400]
  Regulation: Allosterically activated by GTP. Inhibited by UTP.
  Location: Cytoplasm
  Function: Catalyzes the reversible phosphorylation of UMP to UDP.
  Evidence for the pathway: by sequence model

Sub-pathway: CTP from UDP
Step 2 of 2: CTP synthase, gene pyrG (SCO1776), UniProt Q9S224, EC 6.3.4.2
  UTP + L-glutamine + ATP + H2O = CTP + L-glutamate + ADP + phosphate + 2 H(+) [RHEA:26426]
  L-glutamine + H2O = L-glutamate + NH4(+) [RHEA:15889]
  UTP + NH4(+) + ATP = CTP + ADP + phosphate + 2 H(+) [RHEA:16597]
  Regulation: Allosterically activated by GTP, when glutamine is the substrate; GTP has no effect on the reaction when ammonia is the substrate. The allosteric effector GTP functions by stabilizing the protein conformation that binds the tetrahedral intermediate(s) formed during glutamine hydrolysis. Inhibited by the product CTP, via allosteric rather than competitive inhibition.
  Evidence for the pathway: by sequence model
